Curated chemical-gene interactions, Comparative Toxicogenomics Database
Organism: Mus musculus

Effects on cell and tissue processes:
- the compound inhibits the reaction [oligomycin A results in increased negative regulation of ATP biosynthetic process], in Myocytes, Cardiac, Cell Line (PMID 28942281)
- the compound inhibits the reaction [Oxygen deficiency results in increased negative regulation of ATP biosynthetic process], in Myocytes, Cardiac, Cell Line (PMID 28942281)
- the compound results in decreased positive regulation of mitochondrial membrane potential, in Myocytes, Cardiac, Cell Line (PMID 28942281)

Compound: Benzethonium (MeSH D001558)
